Heterotrimeric SKP1-CUL1-ROC1 complex

Organism: Homo sapiens

Subunits
Cullin-1 (CUL1, UniProt Q13616). Core component of multiple cullin-RING-based SCF (SKP1-CUL1-F-box protein) E3 ubiquitin-protein ligase complexes, which mediate the ubiquitination of proteins involved in cell cycle progression, signal transduction and transcription. In the SCF complex, serves as a rigid scaffold that organizes the SKP1-F-box protein and RBX1 subunits. May contribute to catalysis through positioning of the substrate and the ubiquitin-conjugating enzyme. The E3 ubiquitin-protein ligase activity of the complex is dependent on the neddylation of the cullin subunit and exchange of the substrate recognition component is mediated by TIP120A/CAND1. The functional specificity of the SCF complex depends on the F-box protein as substrate recognition component. SCF(BTRC) and SCF(FBXW11) direct ubiquitination of CTNNB1 and participate in Wnt signaling. SCF(FBXW11) directs ubiquitination of phosphorylated NFKBIA. SCF(BTRC) directs ubiquitination of NFKBIB, NFKBIE, ATF4, SMAD3, SMAD4, CDC25A, FBXO5 and probably NFKB2. SCF(SKP2) directs ubiquitination of phosphorylated CDKN1B/p27kip and is involved in regulation of G1/S transition. SCF(SKP2) directs ubiquitination of ORC1, CDT1, RBL2, ELF4, CDKN1A, RAG2, FOXO1A, and probably MYC and TAL1. SCF(FBXW7) directs ubiquitination of cyclin E, NOTCH1 released notch intracellular domain (NICD), and probably PSEN1. SCF(FBXW2) directs ubiquitination of GCM1. SCF(FBXO32) directs ubiquitination of MYOD1. SCF(FBXO7) directs ubiquitination of BIRC2 and DLGAP5. SCF(FBXO33) directs ubiquitination of YBX1. SCF(FBXO1) directs ubiquitination of BCL6 and DTL but does not seem to direct ubiquitination of TP53. SCF(BTRC) mediates the ubiquitination of NFKBIA at 'Lys-21' and 'Lys-22'; the degradation frees the associated NFKB1-RELA dimer to translocate into the nucleus and to activate transcription. SCF(CCNF) directs ubiquitination of CCP110. SCF(FBXL3) and SCF(FBXL21) direct ubiquitination of CRY1 and CRY2. SCF(FBXO9) direct ubiquitination of TTI1 and TELO2. SCF(FBXO10) directs ubiquitination of BCL2.
E3 ubiquitin-protein ligase RBX1 (RBX1, UniProt P62877), EC 6.3.2.-. E3 ubiquitin ligase component of multiple cullin-RING-based E3 ubiquitin-protein ligase complexes which mediate the ubiquitination and subsequent proteasomal degradation of target proteins, including proteins involved in cell cycle progression, signal transduction, transcription and transcription-coupled nucleotide excision repair. The functional specificity of the E3 ubiquitin-protein ligase complexes depends on the variable substrate recognition components. As a component of the CSA complex promotes the ubiquitination of ERCC6 resulting in proteasomal degradation. Through the RING-type zinc finger, seems to recruit the E2 ubiquitination enzyme, like CDC34, to the complex and brings it into close proximity to the substrate. Probably also stimulates CDC34 autoubiquitination. May be required for histone H3 and histone H4 ubiquitination in response to ultraviolet and for subsequent DNA repair. Promotes the neddylation of CUL1, CUL2, CUL4 and CUL4 via its interaction with UBE2M. Involved in the ubiquitination of KEAP1, ENC1 and KLHL41. In concert with ATF2 and CUL3, promotes degradation of KAT5 thereby attenuating its ability to acetylate and activate ATM.
S-phase kinase-associated protein 1 (SKP1, UniProt P63208). Essential component of the SCF (SKP1-CUL1-F-box protein) ubiquitin ligase complex, which mediates the ubiquitination of proteins involved in cell cycle progression, signal transduction and transcription. In the SCF complex, serves as an adapter that links the F-box protein to CUL1. The functional specificity of the SCF complex depends on the F-box protein as substrate recognition component. SCF(BTRC) and SCF(FBXW11) direct ubiquitination of CTNNB1 and participate in Wnt signaling. SCF(FBXW11) directs ubiquitination of phosphorylated NFKBIA. SCF(BTRC) directs ubiquitination of NFKBIB, NFKBIE, ATF4, SMAD3, SMAD4, CDC25A, FBXO5 and probably NFKB2. SCF(SKP2) directs ubiquitination of phosphorylated CDKN1B/p27kip and is involved in regulation of G1/S transition. SCF(SKP2) directs ubiquitination of ORC1, CDT1, RBL2, ELF4, CDKN1A, RAG2, FOXO1A, and probably MYC and TAL1. SCF(FBXW7) directs ubiquitination of cyclin E, NOTCH1 released notch intracellular domain (NICD), and probably PSEN1. SCF(FBXW2) directs ubiquitination of GCM1. SCF(FBXO32) directs ubiquitination of MYOD1. SCF(FBXO7) directs ubiquitination of BIRC2 and DLGAP5. SCF(FBXO33) directs ubiquitination of YBX1. SCF(FBXO11) directs ubiquitination of BCL6 and DTL but does not seem to direct ubiquitination of TP53. SCF(BTRC) mediates the ubiquitination of NFKBIA at 'Lys-21' and 'Lys-22'; the degradation frees the associated NFKB1-RELA dimer to translocate into the nucleus and to activate transcription. SCF(CCNF) directs ubiquitination of CCP110. SCF(FBXL3) and SCF(FBXL21) direct ubiquitination of CRY1 and CRY2. SCF(FBXO9) direct ubiquitination of TTI1 and TELO2. SCF(FBXO10) direct ubiquitination of BCL2.